Pathway figure: Enzymatic Metabolism of Flavonoids by Gut Microbiota and Its Impact on Gastrointestinal Cancer
Paper: Enzymatic Metabolism of Flavonoids by Gut Microbiota and Its Impact on Gastrointestinal Cancer. Raghad Khalid AL-Ishaq, et al. Cancers (Basel). 2021 Aug;13(16):3934. PMC8394324, F4
Automatic matches of the figure's words to Homo sapiens gene names (unchecked): PTEN, RHEB, TSC2, TSC1
Automatic matches of the figure's words to Mus musculus gene names (unchecked): Pten, Rheb, Tsc2, Tsc1

Caption: Schematic illustration of the impact of flavonoids on cellular proliferation. The figure illustrates PI3K pathway. Red arrows represent the effects of GI cancer on the pathway, while the green arrows for flavonoids effect. Adapted from “PI3K/Akt, RAS/MAPK, JAK/STAT signaling”, by BioRender.com (accessed on 3 August 2021).
